Fshb: innate immunity interactions
Curated in InnateDB. Organism: Mus musculus.

- Pitx1 interacts with Fshb (physical association; Fshb dna). affinity chromatography technology, gonadotrophic cell, PMID 18339718; chromatin immunoprecipitation assay, gonadotrophic cell, PMID 18339718
- Pitx2 interacts with Fshb (physical association; Fshb dna). affinity chromatography technology, gonadotrophic cell, PMID 18339718
- SMAD2 interacts with Fshb (physical association; Fshb dna). electrophoretic mobility supershift assay, fibroblast, kidney, PMID 16461939
- SMAD3 interacts with Fshb (physical association; Fshb dna). electrophoretic mobility supershift assay, fibroblast, kidney, PMID 16461939
- Smad2 interacts with Fshb (physical association; Fshb dna). affinity chromatography technology, gonadotrophic cell, PMID 16461939
- Smad3 interacts with Fshb (physical association; Fshb dna). electrophoretic mobility supershift assay, gonadotrophic cell, PMID 16461939; affinity chromatography technology, gonadotrophic cell, PMID 16461939
- Smad4 interacts with Fshb (physical association; Fshb dna). electrophoretic mobility supershift assay, gonadotrophic cell, PMID 16461939; affinity chromatography technology, gonadotrophic cell, PMID 16461939